Possible Homo sapiens genes, matched automatically to the figure's text: EGF, EPS15, EGFR

Caption: Dose-dependent entry routes for the EGFR. A) At low doses of EGF, EGFR is mainly internalized through clathrin pathway (CME, clathrin-mediated endocytosis). In this condition, ubiquitination of the receptor is not required for its internalization. B) At higher doses of EGF, CME is equally active but a significant part of EGFR internalization proceeds also to an alternative pathway (NCE, non-clathrin endocytosis). The exact nature, and the molecular determinants, of this "alternative" pathway are still controversial. Essentially NCE is defined by its insensitivity to functional ablation (KD) of clathrin and sensitivity to cholesterol-interfering drugs, like filipin. Hence, its definition as a "raft-dependent pathway". Internalization of EGFR through NCE requires receptor ubiquitination. Multiple roles of Eps15/R and epsin in the different internalization pathways are also shown (see main text for detailed explanations).
Paper: The ubiquitination code: a signalling problem. Tanja Woelk, et al. Cell Div. 2007;2:11-11. PMC1832185, F2
Pathway figure: Dose-dependent entry routes for the EGFR
